A compound

Properties
* Formula: C10H9NO3
* Exact mass: 191.0582
* Mol weight: 191.18

Reactions
* Indole-3-acetate + 2-Oxoglutarate + Oxygen <=> this compound + Succinate + CO2 (R12501, EC 1.14.11.-)

Pathways
* Tryptophan metabolism (map00380)

This compound is 2-Oxoindole-3-acetate.
KEGG compound C22202
Also called: 2-Oxoindole-3-acetic acid; 2-Indolinone-3-acetate; 2-(2-Oxo-1,3-dihydroindol-3-yl)acetate

Cross-references
* CAS: 2971-31-5
* PubChem: 405226393
